HDGFP1 (Homo sapiens): relations recorded in Comparative Toxicogenomics Database

HDGFP1 is affected by Mercury [PMID 16823088].